Compound: Mannopine
KEGG compound C16692

[Properties]
  Formula: C11H22N2O8
  Exact mass: 310.1376
  Mol weight: 310.30

[Pathways]
  ABC transporters (map02010)

[Cross-references]
  CAS: 87084-52-4
  PubChem: 51091014
  ChEBI: 80662
  PDB-CCD: MO0[PDBj]
  NIKKAJI: J690.468H
